Organism: Acidovorax avenae subsp. citrulli AAC00-1
Source: RegPrecise 3
Regulator type: Transcription factor
Regulation mode: repressor
Size: 4 genes in 1 operons
Method: comparative genomics reconstruction; positions are relative to the first gene's start codon

Regulated operons:
- pncA-pncB-nadE-nadM. Site: TTAGTTGCACAAATAAACTAA at -63 (score 5.1). Genes: pncA (Aave_0977): Nicotinamidase (EC 3.5.1.19); pncB (Aave_0976): Nicotinate phosphoribosyltransferase (EC 2.4.2.11); nadE (Aave_0975): NAD synthetase (EC 6.3.1.5) / Glutamine amidotransferase chain of NAD synthetase; nadM (Aave_0974): Nicotinamide-nucleotide adenylyltransferase, NadM family (EC 2.7.7.1) / ADP-ribose pyrophosphatase (EC 3.6.1.13).

Regulon: NrtR regulon
Biological process: NAD biosynthesis
Effector: Adenosine diphosphate ribose
Regulator family: NrtR
Regulator locus tag: Aave_4021
Regulog: NrtR - Comamonadaceae
